Complex: 60S cytosolic large ribosomal subunit, striated muscle variant
Organism: Mus musculus
Complex Portal accession: CPX-7663
Also called: Ribosome-ST; LSU
Assembly: Hetero 50mer

Component of the ribosome, the site of protein biosynthesis resulting from translation of messenger RNA (mRNA). Responsible for the catalytic activity of the ribosome, the peptidyltransferase activity required to catalyze peptide bond formation. The nascent polypeptides leave the ribosome through a tunnel in the LSU and interact with protein factors that function in enzymatic processing, targeting, and the membrane insertion of nascent chains at the exit of the ribosomal tunnel. This variant is found only in the heart and skeletal muscle and regulates striated muscle function.

Properties: The ribosome (80S) has a molecular weight of 4.3 MDa: the large subunit (60S) consists of 28S, 5S and 5.8S rRNAs and 47 ribonucleproteins (RPs), while the small subunit (40S) (CPX-5261) possesses a single 18S rRNA chain and 33 RPs. A distinct lateral protuberance called the stalk is located on the large ribosomal subunit and plays a central role in the ribosome-mediated stimulation of translation factor-dependent GTP hydrolysis. The 5 acidic ribosomal P-proteins form the pentameric stalk. Unlike yeast, in which the majority of RPs have paralogs due to genome duplications, only a few of RPs have paralogs in mouse. Ribosome heterogeneity is not unique to the protein components of the ribosome: it can also occur at the level of rRNA. The rRNAs are encoded by multiple copies of ribosomal DNA (rDNA) on different chromosomes. Distinct rRNA usage has been suggested to correlate with different developmental stages.

Gene Ontology: cytosolic large ribosomal subunit (GO:0022625); cytoplasmic translation (GO:0002181); cytoplasm (GO:0005737); translation regulator activity (GO:0045182); peptidyltransferase activity (GO:0000048); striated muscle contraction (GO:0006941); negative regulation of myoblast fusion (GO:1901740)

Components:
Rpl3l (Large ribosomal subunit protein uL3-like, UniProt E9PWZ3), 1 copy
Rpl21 (Large ribosomal subunit protein eL21, UniProt O09167), 1 copy
Rpl35a (Large ribosomal subunit protein eL33, UniProt O55142), 1 copy
Rpl7a (Large ribosomal subunit protein eL8, UniProt P12970), 1 copy
Rpl27a (Large ribosomal subunit protein uL15, UniProt P14115), 1 copy
Rpl7 (Large ribosomal subunit protein uL30, UniProt P14148), 1 copy
Rplp0 (Large ribosomal subunit protein uL10, UniProt P14869), 1 copy
Rpl13a (Large ribosomal subunit protein uL13, UniProt P19253), 1 copy
Rpl12 (Large ribosomal subunit protein uL11, UniProt P35979), 1 copy
Rpl18 (Large ribosomal subunit protein eL18, UniProt P35980), 1 copy
Rpl28 (Large ribosomal subunit protein eL28, UniProt P41105), 1 copy
Rpl6 (Large ribosomal subunit protein eL6, UniProt P47911), 1 copy
Rpl29 (Large ribosomal subunit protein eL29, UniProt P47915), 1 copy
Rplp1 (Large ribosomal subunit protein P1, UniProt P47955), 1 copy
Rpl5 (Large ribosomal subunit protein uL18, UniProt P47962), 1 copy
Rpl13 (Large ribosomal subunit protein eL13, UniProt P47963), 1 copy
Rpl36 (Large ribosomal subunit protein eL36, UniProt P47964), 1 copy
Rpl9 (Large ribosomal subunit protein uL6, UniProt P51410), 1 copy
Rpl10a (Large ribosomal subunit protein uL1, UniProt P53026), 1 copy
Rpl26 (Large ribosomal subunit protein uL24, UniProt P61255), 1 copy
Rpl27 (Large ribosomal subunit protein eL27, UniProt P61358), 1 copy
Rpl37a (Large ribosomal subunit protein eL43, UniProt P61514), 1 copy
Rpl18a (Large ribosomal subunit protein eL20, UniProt P62717), 1 copy
Rpl23a (Large ribosomal subunit protein uL23, UniProt P62751), 1 copy
Rpl23 (Large ribosomal subunit protein uL14, UniProt P62830), 1 copy
Rpl30 (Large ribosomal subunit protein eL30, UniProt P62889), 1 copy
Rpl39 (Large ribosomal subunit protein eL39, UniProt P62892), 1 copy
Rpl31 (Large ribosomal subunit protein eL31, UniProt P62900), 1 copy
Rpl32 (Large ribosomal subunit protein eL32, UniProt P62911), 1 copy
Rpl8 (Large ribosomal subunit protein uL2, UniProt P62918), 1 copy
Rpl41 (Small ribosomal subunit protein eS32, UniProt P62947), 1 copy
Uba52 (Ubiquitin-ribosomal protein eL40 fusion protein, UniProt P62984), 1 copy
Rpl36a (Large ribosomal subunit protein eL42, UniProt P83882), 1 copy
Rpl19 (Large ribosomal subunit protein eL19, UniProt P84099), 1 copy
Rplp2 (Large ribosomal subunit protein P2, UniProt P99027), 1 copy
Rpl10 (Large ribosomal subunit protein uL16, UniProt Q6ZWV3), 1 copy
Rpl35 (Large ribosomal subunit protein uL29, UniProt Q6ZWV7), 1 copy
Rpl24 (Large ribosomal subunit protein eL24, UniProt Q8BP67), 1 copy
Rpl17 (Large ribosomal subunit protein uL22, UniProt Q9CPR4), 1 copy
Rpl14 (Large ribosomal subunit protein eL14, UniProt Q9CR57), 1 copy
Rpl11 (Large ribosomal subunit protein uL5, UniProt Q9CXW4), 1 copy
Rpl15 (Large ribosomal subunit protein eL15, UniProt Q9CZM2), 1 copy
Rpl34 (Large ribosomal subunit protein eL34, UniProt Q9D1R9), 1 copy
Rpl37 (Large ribosomal subunit protein eL37, UniProt Q9D823), 1 copy
Rpl4 (Large ribosomal subunit protein uL4, UniProt Q9D8E6), 1 copy
Rpl38 (Large ribosomal subunit protein eL38, UniProt Q9JJI8), 1 copy
RNA URS0000005270_10090, 1 copy
RNA URS000015E0AD_10090, 1 copy
RNA URS000062DE64_10090, 1 copy
one of Rpl22l1 (Ribosomal protein eL22-like 1, UniProt Q9D7S7), Rpl22 (Large ribosomal subunit protein eL22, UniProt P67984), 1 copy

Evidence: biological system reconstruction evidence based on inference from background scientific knowledge used in manual assertion (ECO:0005547)
References: PMID 36517592, PMID 30075139, PMID 25901680, PMID 34081545, PMID 26684695